One subsystem of Richards2016 - Genome-scale metabolic reconstruction of Methanococcus maripaludis (iMR539) (BioModels BIOMD0000001099), a genome-scale metabolic model of Methanococcus maripaludis: 2 reactions and 2 genes.

1. (R)-3-Hydroxytetradecanoly-[acyl-carrier-protein]:UDP-N-acetyl-, EC 2.3.1.129
   UDP-N-acetylglucosamine + HMA -> ACP + UDP-3-O-(beta-hydroxymyristoyl)-N-acetylglucosamine  (cytosol)
   Genes: MMP0350

2. D-Arabinose-5-phosphate ketol-isomerase, EC 5.3.1.13
   D-Ribulose5-phosphate -> D-Arabinose5-phosphate  (cytosol)
   Genes: MMP1016

Subsystem: KDO2-Lipid A Biosynthesis